APLNR(s) in representative vertebrate species
Characterization of the Apelin/Elabela Receptors (APLNR) in Chickens, Turtles, and Zebrafish: Identification of a Novel Apelin-Specific Receptor in Teleosts. Jiannan Zhang, et al. Front Endocrinol (Lausanne). 2018;9:756. PMC6315173, F10

APLNR(s) in representative vertebrate species. In zebrafish, three functional APLNRs (APLNR2a, APLNR2b, and APLNR3a) for apelin/ELA peptides (encoded by APLN/ELA genes) were identified. Among them, APLNR2a (APLNRa) and APLNR2b (APLNRb) are receptors common for ELA and apelin, while APLNR3a is an apelin-specific receptor. In Xenopus tropicalis (or turtles), APLNR2 may act as a receptor common for both peptides, while APLNR1 may be either lost, or non-functional. In chickens, APLNR1 and APLNR2 have been identified. APLNR1 can be activated by apelin and ELA potently and thus functions as a receptor common to both peptides, whereas APLNR2 can only be activated by both peptides at high concentrations, implying it has a less significant role in mediating apelin/ELA actions. In humans, only a single APLNR (APLNR1) exists and it can be activated by apelin/ELA potently, indicating a crucial role of APLNR1 in mediating apelin/ELA actions. Activation of these APLNR(s) can activate multiple intracellular signaling pathways, including the inhibition of cAMP signaling pathway and activation of the MAPK/ERK signaling cascade ().

Possible Homo sapiens genes, matched automatically to the figure's text: APLN, CTRC, ELANE, CELA3A, CELA2B, AZU1, CELA1, CELA2A, CELA3B, PRTN3
